MNXR148856: exo-alpha-sialidase

Reaction: N-acetylneuraminate + GA2 = GM2 + H2O
Not balanced or not checked.
EC numbers: 3.2.1.18 (exo-alpha-sialidase)

The same reaction in each source database:
- KEGG R06012: GM2 + H2O <=> GA2 + N-Acetylneuraminate
